A drug

Properties
* Formula: C18H18ClF5N6O. C4H6O4. 2H2O
* Exact mass: 618.1628
* Mol weight: 618.94

Efficacy
* Antineoplastic, Tubulin polymerization inhibitor

Pathways of the targets
* Gap junction (hsa04540)

This drug is Cevipabulin succinate (USAN).
KEGG drug D08889

Classification
* Target-based classification of drugs > Not elsewhere classified > Cellular process > Cytoskeleton > TUBB

Comment
* Chemical structure group: DG01413

Cross-references
* CAS: 852954-81-5
* PubChem: 96025572
* LigandBox: D08889
